Equation: S-(hydroxymethyl)glutathione = glutathione + formaldehyde
Left side:
- S-(hydroxymethyl)glutathione [S-(hydroxymethyl)glutathione(1−)]: CHEBI:58758; formula C11H18N3O7S, charge -1; SMILES [NH3+][C@@H](CCC(=O)N[C@@H](CSCO)C(=O)NCC(=O)[O-])C(=O)[O-]
Right side:
- glutathione [glutathionate(1−)]: CHEBI:57925; formula C10H16N3O6S, charge -1; SMILES [NH3+][C@@H](CCC(=O)N[C@@H](CS)C(=O)NCC(=O)[O-])C(=O)[O-]
- formaldehyde: CHEBI:16842; formula CH2O, charge 0; SMILES C=O
Reaction SMILES (left to right): [NH3+][C@@H](CCC(=O)N[C@@H](CSCO)C(=O)NCC(=O)[O-])C(=O)[O-]>>[NH3+][C@@H](CCC(=O)N[C@@H](CS)C(=O)NCC(=O)[O-])C(=O)[O-].[H]C([H])=O
Status: approved, chemically balanced.

Enzymes curated in Swiss-Prot (30 proteins, 30 organisms):
- Aspergillus flavus (strain ATCC 200026 / FGSC A1120 / IAM 13836 / NRRL 3357 / JCM 12722 / SRRC 167): AFLA_059800 (B8NDP1; by sequence model)
- Aspergillus nidulans (strain FGSC A4 / ATCC 38163 / CBS 112.46 / NRRL 194 / M139) (Emericella nidulans): AN11015 (C8VDQ3; by sequence model)
- Aspergillus niger (strain ATCC MYA-4892 / CBS 513.88 / FGSC A1513): An02g00080 (A2QBH6; by sequence model)
- Aspergillus oryzae (strain ATCC 42149 / RIB 40) (Yellow koji mold): AO090701000508-B (P0CL54; by sequence model)
- Aspergillus terreus (strain NIH 2624 / FGSC A1156): ATEG_04948 (Q0CMY6; by sequence model)
- Bradyrhizobium diazoefficiens (strain JCM 10833 / BCRC 13528 / IAM 13628 / NBRC 14792 / USDA 110): gfa (Q89GX9)
- Bradyrhizobium sp. (strain BTAi1 / ATCC BAA-1182): gfa (A5EP16; by sequence model)
- Bradyrhizobium sp. (strain ORS 278): gfa (A4YZ37; by sequence model)
- Colletotrichum graminicola (strain M1.001 / M2 / FGSC 10212) (Maize anthracnose fungus) (Glomerella graminicola): GLRG_08555 (E3QRY8; by sequence model)
- Fusarium vanettenii (strain ATCC MYA-4622 / CBS 123669 / FGSC 9596 / NRRL 45880 / 77-13-4) (Fusarium solani subsp. pisi): NECHADRAFT_69107 (C7Z147; by sequence model)
- Halomonas elongata (strain ATCC 33173 / DSM 2581 / NBRC 15536 / NCIMB 2198 / 1H9): HELO_2322 (E1VBT6)
- Mesorhizobium japonicum (strain LMG 29417 / CECT 9101 / MAFF 303099) (Mesorhizobium loti (strain MAFF 303099)): gfa (Q98LU4; by sequence model)
- Paracoccus denitrificans: gfa (Q51669)
- Paracoccus denitrificans (strain Pd 1222): gfa (A1AXY8; by sequence model)
- Parastagonospora nodorum (strain SN15 / ATCC MYA-4574 / FGSC 10173) (Glume blotch fungus) (Phaeosphaeria nodorum): SNOG_01600 (Q0V314; by sequence model)
- Penicillium rubens (strain ATCC 28089 / DSM 1075 / NRRL 1951 / Wisconsin 54-1255) (Penicillium chrysogenum): Pc20g15670 (B6HE56; by sequence model)
- Podospora anserina (strain S / ATCC MYA-4624 / DSM 980 / FGSC 10383) (Pleurage anserina): Pa_3_11350 (B2ACV0; by sequence model)
- Pyrenophora teres f. teres (strain 0-1) (Barley net blotch fungus) (Drechslera teres f. teres): PTT_17259 (E3S405; by sequence model)
- Pyrenophora tritici-repentis (strain Pt-1C-BFP) (Wheat tan spot fungus) (Drechslera tritici-repentis): PTRG_06697 (B2W9N9; by sequence model)
- Rhizobium meliloti (strain 1021) (Ensifer meliloti) (Sinorhizobium meliloti): gfa (Q92WX6)
- Rhodopseudomonas palustris (strain BisA53): gfa (Q07HI5; by sequence model)
- Rhodopseudomonas palustris (strain BisB18): gfa (Q21D57; by sequence model)
- Sordaria macrospora (strain ATCC MYA-333 / DSM 997 / K(L3346) / K-hell): SMAC_08712 (D1ZK87)
- Talaromyces marneffei (strain ATCC 18224 / CBS 334.59 / QM 7333) (Penicillium marneffei): PMAA_051990 (B6QNA1; by sequence model)
- Verticillium alfalfae (strain VaMs.102 / ATCC MYA-4576 / FGSC 10136) (Verticillium wilt of alfalfa) (Verticillium albo-atrum): VDBG_01395 (C9S7Z6; by sequence model)
- Xanthomonas campestris pv. campestris (strain 8004): gfa (Q4UYL9; by sequence model)
- Xanthomonas campestris pv. campestris (strain ATCC 33913 / DSM 3586 / NCPPB 528 / LMG 568 / P 25): gfa (Q8P5F3; by sequence model)
- Xanthomonas campestris pv. campestris (strain B100): gfa (B0RNW7; by sequence model)
- Xanthomonas citri pv. citri (strain 306): gfa (Q8PPF1; by sequence model)
- Xanthomonas euvesicatoria pv. vesicatoria (strain 85-10) (Xanthomonas campestris pv. vesicatoria): gfa (Q3BXJ3; by sequence model)

Literature: PMID:11741920

Enzyme classification: EC 4.4.1.22, S-(hydroxymethyl)glutathione synthase
Gene Ontology function: GO:0051907 S-(hydroxymethyl)glutathione synthase activity
Cross-references: EcoCyc RXN-2961; MetaCyc RXN-2961; KEGG R06982
Comment: This reaction possibly occur spontaneously.
Rhea entry RHEA:22488.
